thrombin:antithrombin III:heparin (thrombin:antithrombin III:heparin [plasma membrane])
Signalling relations curated in SPIKE. Organism: Homo sapiens.
Generated from Reactome thrombin_antithrombin_III_heparin__plasma_membrane_1. Matched to Reactome thrombin:cleaved antithrombin III:heparin [plasma membrane]. Matched to Reactome thrombin:cleaved antithrombin III [extracellular region]

- Complex with members: SERPINC1, F2